Ortholog: D-xylose/L-arabinose reductase (NADPH)
KEGG ortholog K26066
Symbol: XYRB
EC: 1.1.1.431, 1.1.1.-

Reactions catalysed:
Xylitol + NADP+ <=> D-Xylose + NADPH + H+ (R01431)
L-Arabitol + NADP+ <=> L-Arabinose + NADPH + H+ (R01759)

Pathways:
Pentose and glucuronate interconversions (map00040)

Functional classification:
Enzymes > 1. Oxidoreductases > 1.1  Acting on the CH-OH group of donors > 1.1.1  With NAD+ or NADP+ as acceptor > 1.1.1.431  D-xylose reductase (NADPH)

Cross-references:
COG: COG1028

References:
Terebieniec A et al. Characterization of d-xylose reductase, XyrB, from Aspergillus niger. Biotechnol Rep (Amst) 30:e00610 (2021) doi:10.1016/j.btre.2021.e00610
Chroumpi T et al. Revisiting a 'simple' fungal metabolic pathway reveals redundancy, complexity and diversity. Microb Biotechnol 14:2525-2537 (2021) doi:10.1111/1751-7915.13790
